Actr3: innate immunity interactions
Curated in InnateDB. Organism: Mus musculus.

Cttn physically associates with Actr3 (physical association). pull down, brain, PMID 11018051
Cttn physically associates with Actr3 (physical association). pull down, fibroblast, embryonic fibroblast cell line, PMID 11018051